A human disease entry

## Genes
  HOXD13 (homeobox D13)

This disease is Brachydactyly-syndactyly syndrome.
KEGG disease H00870
Category: Congenital malformation

This condition is a rare disease with complex brachydactyly and syndactyly. It is linked to HOXD13, a gene that is essential for limb development. Defects in HOXD13 are the cause of brachydactyly and synpolydactyly.

## Classification
  Human diseases in ICD-11 classification > 20 Developmental anomalies > Multiple developmental anomalies or syndromes > LD26  Syndromes with limb anomalies as a major feature

## Cross-references
  ICD-11: LD26.2
  MeSH: C565193
  OMIM: 610713

## References
  Zhao X et al. Mutations in HOXD13 underlie syndactyly type V and a novel brachydactyly-syndactyly syndrome. Am J Hum Genet 80:361-71 (2007) doi:10.1086/511387
